Albuterol
KEGG drug group DG01045
Also called: Salbutamol

[Class]
Cardiovascular agent
DG01456  Adrenergic receptor agonist
DG01455  beta-Adrenergic receptor agonist
DG01452  beta2-Adrenergic receptor agonist

[Members]
D02147  Albuterol (USP)
D00683  Albuterol sulfate (USP); Salbutamol sulfate (JP19)  <JP/US>

[Comment]
ATC code: R03AC02 R03CC02
